Reaction: L-histidine + O2 + H2O = 2-Oxo-3-[4-imidazolyl]-propanoate + NH4(+) + H2O2
Not balanced or not checked.
Compounds:
- L-histidine (MNXM1107769; chebi:57595), C6H9N3O2, charge 0, SMILES [NH3+][C@@H](CC1=CNC=N1)C(=O)[O-]
- O2 (MNXM735438; chebi:15379), O2, charge 0, SMILES O=O
- H2O (WATER; mnx:WATER), H2O, charge 0, SMILES [H]O[H]
- 2-Oxo-3-[4-imidazolyl]-propanoate (MNXM165996; sabiorkM:24842)
- NH4(+) (MNXM729302; chebi:28938), H4N, charge 1, SMILES [H][N+]([H])([H])[H]
- H2O2 (MNXM732620; chebi:16240), H2O2, charge 0, SMILES [H]OO[H]

The same reaction in each source database:
- SABIO-RK: H2O + L-Histidine + O2 = NH3 + H2O2 + 2-Oxo-3-[4-imidazolyl]-propanoate

Names: L-amino-acid oxidase
EC numbers: 1.4.3.2 (L-amino-acid oxidase)
Source identifiers: SABIO-RK 10008
MetaNetX MNXR129354
